Possible Homo sapiens genes, matched automatically to the figure's text: IL18BP, IL36A, IL36B, IL33, IL1R1, MYD88

Caption: IL-1F family signaling complexes. The IL-1R family has four signaling complexes; IL-1R1/IL-1RAcP, IL-18R/IL-18RAcP, ST-2/IL-1RAcP, and IL-36R/IL-1RAcP. IL-1α/IL-1β signal through IL-1R1/IL-1RAcP; this pathway can be antagonized by IL-1Ra. IL-18 signaling uses the IL-18R/IL-18RAcP complex. IL-18 ligand can be sequestered and thereby inhibited by IL-18BP. IL-37 also utilizes this complex. ST-2/IL-1RAcP is the receptor complex for the IL-33 cytokine. IL-36α/IL-36β/IL-36γ signal through the IL-36R/IL-1RAcP complex, which can be antagonized by IL-36Ra and IL-38.
Paper: IL-1 Family Cytokine Regulation of Vascular Permeability and Angiogenesis. Erin Fahey, et al. Front Immunol. 2019;10:1426. PMC6603210, F1
Pathway figure: IL-1F family signaling complexes
